hsa-miR-6830-3p
Homo sapiens, miRTarBase

Content: experimentally tested microRNA to target interactions; genes are those of the organism named

Weak evidence from HITS-CLIP, PMID 19536157 (14):
BTLA CD226 CMKLR1 CYP1B1 DTX1 IGFBP5 KSR2 NEGR1 STAC SUSD1 TADA2A TMEM184C TMPRSS11B TNRC6C

Weak evidence from HITS-CLIP, PMID 23313552 (1):
CLN8

Weak evidence from HITS-CLIP, PMID 23824327 (27):
ANKRD9 ANTXR2 CD200 CRISP1 FCRL4 FGF10 FRY GATM GLIPR1L2 IER5 KCNN3 KLF6 LMBR1L LRCH1 NRIP2 PCDH17 PHF20L1 PITPNM3 PRRG4 RUNDC1 SACK1F SEC24D SEMA3E SMOC1 TIPE2
TNR TSHZ2

Weak evidence from HITS-CLIP, PMID 27418678 (8):
- DPP6 (dipeptidyl peptidase like 6)
- ELAVL3 (ELAV like RNA binding protein 3)
- LAX1 (lymphocyte transmembrane adaptor 1)
- LRTM1 (leucine rich repeat transmembrane protein 1)
- PITX1 (paired like homeodomain 1)
- RAD50 (RAD50 double strand break repair protein)
- TTYH1 (tweety family member 1)
- ZNF500 (zinc finger protein 500)

Weak evidence from PAR-CLIP, PMID 20371350 (3):
YY1, SSBP4, LARP1

Weak evidence from PAR-CLIP, PMID 21572407 (16):
CCDC83, DECR1, EIF3H, ENTPD1, FAM229B, GIGYF1, GSG1, HDGF, KAT7, LEPROT, NAXD, PRSS21, RPS3, SLC30A1, SNX10, ZNF850

Weak evidence from PAR-CLIP, PMID 22012620 (4):
BAG4, PMEPA1, SGCD, TBL1XR1

Weak evidence from PAR-CLIP, PMID 22100165 (2):
ASXL2, LOX

Weak evidence from PAR-CLIP, PMID 23446348 (6):
- DAZAP2 (DAZ associated protein 2)
- DCK (deoxycytidine kinase)
- NNT (nicotinamide nucleotide transhydrogenase)
- SCAMP1 (secretory carrier membrane protein 1)
- TFDP1 (transcription factor Dp-1)
- ZNF711 (ZFX family zinc finger ZNF711)

Weak evidence from PAR-CLIP, PMID 23592263 (6):
- G2E3 (G2/M-phase specific E3 ubiquitin protein ligase)
- PEDS1 (plasmanylethanolamine desaturase 1)
- PEDS1-UBE2V1 (PEDS1-UBE2V1 readthrough)
- RASSF8 (Ras association domain family member 8)
- REL (REL proto-oncogene, NF-kB subunit)
- UBE2V1 (ubiquitin conjugating enzyme E2 V1)

Weak evidence from PAR-CLIP, PMID 24398324 (3):
CAND1, L2HGDH, ORC4

Weak evidence from PAR-CLIP, PMID 26701625 (2):
- DUS2 (dihydrouridine synthase 2)
- HMGA2 (high mobility group AT-hook 2)

Weak evidence from PAR-CLIP, PMID 27292025 (1):
KIAA1755
